NosL, Radical SAM enzyme (MITE MITE0000261; uniprot C6FX51, genpept ACR48341.1)

Organism: Streptomyces actuosus
Cluster: nosiheptide (MIBiG BGC0000610)
Cofactors: SAM, FeS

Reaction 1: carboxylation, deamination, decarboxylation. 3-methyl-2-indolic acid (MIA) synthase involved in nosiheptide biosynthesis
  N[C@@H](Cc1c[nH]c2ccccc12)C(=O)O => Cc1c(C(=O)O)[nH]c2ccccc12 (Removal of the Ca-N unit of L-tryptophan and shift of carboxylate to the indole ring.) [intermediate]
  reaction SMARTS: [#7:1]\[#6@:2](-[#6:13](-[#8:15])=[#8:14])-[#6:3]-[#6:4]1:[#6:8]2:[#6:9]:[#6:10]:[#6:11]:[#6:12]:[#6:7]:2:[#7:6]:[#6:5]:1>>[#6:3]-[#6:4]1:[#6:8]2:[#6:9]:[#6:10]:[#6:11]:[#6:12]:[#6:7]:2:[#7:6]:[#6:5]:1-[#6:13](-[#8:15])=[#8:14]
  evidence: In vitro assay, Knock-out studies, Site-directed mutagenesis; doi:10.1038/nchembio.512

References: doi:10.1021/cb900133x, doi:10.1038/nchembio.512